Target: hsa-miR-148a*
Organism: Homo sapiens
Identifier: MIMAT0004549

Regulation collected from pathway and interaction resources:
1. DNMT1 (DNA (cytosine-5)-methyltransferase 1) represses transcription of hsa-miR-148a* [TransmiR; PMID 22935141, 25328136]
2. EGR1 (Early growth response protein 1) induces transcription of hsa-miR-148a* [TransmiR; PMID 20811575, 25703326]
3. TP53 (Cellular tumor antigen p53) activates (majority of sources) or inhibits hsa-miR-148a* [TransmiR; PMID 23321675, 26886852]
4. BRCA1 (Breast cancer type 1 susceptibility protein) regulates transcription of hsa-miR-148a* [TransmiR; PMID 22936386]
5. CREB1 (Cyclic AMP-responsive element-binding protein 1) induces transcription of hsa-miR-148a* [TransmiR; PMID 26001136]
6. GATA1 (Erythroid transcription factor) induces transcription of hsa-miR-148a* [TransmiR; PMID 25277193]
7. GATA2 (Endothelial transcription factor GATA-2) induces transcription of hsa-miR-148a* [TransmiR; PMID 25277193]
8. IL6 (Interleukin-6) represses transcription of hsa-miR-148a* [TransmiR; PMID 20146264]
9. MYB (Transcriptional activator Myb) represses transcription of hsa-miR-148a* [TransmiR; PMID 21455217]
10. MYC (Myc proto-oncogene protein) represses transcription of hsa-miR-148a* [TransmiR; PMID 27906180]
11. NFKB1 (Nuclear factor NF-kappa-B p105 subunit) induces transcription of hsa-miR-148a* [TransmiR; PMID 25971746]
12. USF1 (Upstream stimulatory factor 1) induces transcription of hsa-miR-148a* [TransmiR; PMID 25277193]